3-O-[N-Acetyl-beta-D-glucosaminyl-(1->4)-alpha-D-mannosyl]-L-threonyl-[protein]
KEGG compound C20723

[Properties]
Formula: C19H31N3O13R2

[Reactions]
UDP-N-acetyl-alpha-D-glucosamine + 3-O-(alpha-D-Mannosyl)-L-threonyl-[protein] <=> UDP + 3-O-[N-Acetyl-beta-D-glucosaminyl-(1->4)-alpha-D-mannosyl]-L-threonyl-[protein] (R10596, EC 2.4.1.312)
3-O-[N-Acetyl-beta-D-glucosaminyl-(1->4)-alpha-D-mannosyl]-L-threonyl-[protein] + UDP-N-acetyl-D-galactosamine <=> 3-O-[N-Acetyl-beta-D-galactosaminyl-(1->3)-N-acetyl-beta-D-glucosaminyl-(1->4)-alpha-D-mannosyl]-L-threonyl-[protein] + UDP (R10620, EC 2.4.1.313)

[Comment]
Generic compound in reaction hierarchy

[Cross-references]
PubChem: 254741192
